RHEA:50192: protein xylosyltransferase

Enzyme classification: EC 2.4.2.26, protein xylosyltransferase
Equation: L-seryl-[protein] + UDP-alpha-D-xylose = 3-O-(beta-D-xylosyl)-L-seryl-[protein] + UDP + H(+)
Left side:
- L-seryl-[protein]: GENERIC:9863; reactive part L-serine residue (CHEBI:29999)
- UDP-alpha-D-xylose [UDP-α-D-xylose(2−)]: CHEBI:57632; formula C14H20N2O16P2, charge -2; SMILES O=c1ccn([C@@H]2O[C@H](COP(=O)([O-])OP(=O)([O-])O[C@H]3OC[C@@H](O)[C@H](O)[C@H]3O)[C@@H](O)[C@H]2O)c(=O)[nH]1
Right side:
- 3-O-(beta-D-xylosyl)-L-seryl-[protein]: GENERIC:12567; reactive part O(3)-(beta-D-xylosyl)-L-serine residue (CHEBI:132085)
- UDP [UDP(3−)]: CHEBI:58223; formula C9H11N2O12P2, charge -3; SMILES O=c1ccn([C@@H]2O[C@H](COP(=O)([O-])OP(=O)([O-])[O-])[C@@H](O)[C@H]2O)c(=O)[nH]1
- H(+) [hydron]: CHEBI:15378; formula H, charge 1; SMILES [H+]
Reaction SMILES (left to right): *N[C@@H](CO)C(*)=O.O=C1C=CN([C@@H]2O[C@H](COP(=O)([O-])OP(=O)([O-])O[C@H]3OC[C@@H](O)[C@H](O)[C@H]3O)[C@@H](O)[C@H]2O)C(=O)N1>>*N[C@@H](CO[C@@H]1OC[C@@H](O)[C@H](O)[C@H]1O)C(*)=O.O=C1C=CN([C@@H]2O[C@H](COP(=O)([O-])OP(=O)([O-])[O-])[C@@H](O)[C@H]2O)C(=O)N1.[H+]
Status: approved, chemically balanced.
Gene Ontology function: GO:0030158 protein xylosyltransferase activity
Cross-references: MetaCyc 2.4.2.26-RXN; KEGG R05925
General form of 1 reaction(s):
- L-seryl-[EGF-like domain protein] + UDP-alpha-D-xylose = 3-O-(beta-D-xylosyl)-L-seryl-[EGF-like domain protein] + UDP + H(+) (RHEA:62016)

Enzymes curated in Swiss-Prot (17 proteins, 12 organisms):
- Caenorhabditis elegans: sqv-6, Xylosyltransferase sqv-6 (Q965Q8; experimental; PMID:12584198)
- Drosophila melanogaster (Fruit fly): Oxt, Xylosyltransferase Oxt (Q7KVA1; experimental; PMID:11929872)
- Homo sapiens (Human): XYLT1, Xylosyltransferase 1 (Q86Y38; experimental; PMID:11087729, PMID:11099377, PMID:15294915, PMID:15461586, PMID:23982343, PMID:29681470); XYLT2, Xylosyltransferase 2 (Q9H1B5; experimental; PMID:17189265, PMID:18023272, PMID:25748573, PMID:26027496)
- Mus musculus (Mouse): Xylt1, Xylosyltransferase 1 (Q811B1; experimental; PMID:24161523); Xylt2, Xylosyltransferase 2 (Q9EPL0; by similarity)
- Bos taurus (Bovine): XYLT2, Xylosyltransferase 2 (Q5QQ49; by similarity)
- Caenorhabditis briggsae: sqv-6, Xylosyltransferase sqv-6 (Q5QQ52; by similarity)
- Canis lupus familiaris (Dog) (Canis familiaris): XYLT2, Xylosyltransferase 2 (Q5QQ50; by similarity); XYLT1, Xylosyltransferase 1 (Q5QQ56; by similarity)
- Ciona intestinalis (Transparent sea squirt) (Ascidia intestinalis): xt, Xylosyltransferase (Q5QQ55)
- Ciona savignyi (Pacific transparent sea squirt): xt, Xylosyltransferase (Q5QQ54)
- Drosophila pseudoobscura pseudoobscura (Fruit fly): Oxt, Xylosyltransferase Oxt (Q5QQ53; by similarity)
- Pan troglodytes (Chimpanzee): XYLT2, Xylosyltransferase 2 (Q5QQ51; by similarity); XYLT1, Xylosyltransferase 1 (Q5QQ57; by similarity)
- Rattus norvegicus (Rat): Xylt2, Xylosyltransferase 2 (Q9EPI0; by similarity); Xylt1, Xylosyltransferase 1 (Q9EPI1; by similarity)

Literature: PMID:11099377, PMID:5030630
